Phosphoglycerate kinase (UniProt Q862Q5, BMDBP01248, locus Xq25)

Organism: Bos taurus
Type: enzyme
General function: Carbohydrate transport and metabolism

Pathways
Carbohydrate degradation; Glycolysis (SMP0087222); Pyruvate from D-glyceraldehyde 3-phosphate: step 2/5

Associated metabolites
3-Phosphoglyceric acid